L-phenylalanine degradation in Pseudomonas paraeruginosa (strain DSM 24068 / PA7) (Pseudomonas aeruginosa (strain PA7))

Class: Amino-acid degradation

Sub-pathway: acetoacetate and fumarate from L-phenylalanine
Step 4 of 6: Homogentisate 1,2-dioxygenase, gene hmgA (PSPA7_3280), UniProt A6V6F5, EC 1.13.11.5
  homogentisate + O2 = 4-maleylacetoacetate + H(+) [RHEA:15449]
  Cofactors: Fe cation
  Function: Involved in the catabolism of homogentisate (2,5-dihydroxyphenylacetate or 2,5-OH-PhAc), a central intermediate in the degradation of phenylalanine and tyrosine. Catalyzes the oxidative ring cleavage of the aromatic ring of homogentisate to yield maleylacetoacetate.
  Evidence for the pathway: by sequence model
